Left side:
- sesterfisherol: CHEBI:138046; formula C25H42O, charge 0; SMILES C/C1=C2\CC[C@@H](C)[C@@H]2CC[C@H](C)[C@H]2C[C@@]3(C)CC[C@H](C(C)C)[C@@H]3C[C@]12O
- 3 x reduced [NADPH--hemoprotein reductase]: GENERIC:11964; reactive part FMNH2 (CHEBI:57618)
- 3 x O2 [dioxygen]: CHEBI:15379; formula O2, charge 0; SMILES O=O
Right side:
- sesterfisherate: CHEBI:228367; formula C25H39O3, charge -1; SMILES C/C1=C2\CC[C@@H](C)[C@@H]2CC[C@H](C)[C@H]2C[C@@]3(C(=O)[O-])CC[C@H](C(C)C)[C@@H]3C[C@]12O
- 3 x oxidized [NADPH--hemoprotein reductase]: GENERIC:11965; reactive part FMN (CHEBI:58210)
- 4 x H2O [water]: CHEBI:15377; formula H2O, charge 0; SMILES O
- 4 x H(+) [hydron]: CHEBI:15378; formula H, charge 1; SMILES [H+]
Reaction SMILES (left to right): [H][C@@]12C[C@]3(O)/C(C)=C4/CC[C@@H](C)[C@]4([H])CC[C@H](C)[C@@]3([H])C[C@@]1(C)CC[C@@H]2C(C)C.CC1=C(C)C=C2C(=C1)NC1=C(NC(=O)NC1=O)N2C[C@H](O)[C@H](O)[C@H](O)COP(=O)([O-])[O-].CC1=C(C)C=C2C(=C1)NC1=C(NC(=O)NC1=O)N2C[C@H](O)[C@H](O)[C@H](O)COP(=O)([O-])[O-].CC1=C(C)C=C2C(=C1)NC1=C(NC(=O)NC1=O)N2C[C@H](O)[C@H](O)[C@H](O)COP(=O)([O-])[O-].O=O.O=O.O=O>>C/C1=C2\CC[C@@H](C)[C@@H]2CC[C@H](C)[C@H]2C[C@@]3(C(=O)[O-])CC[C@H](C(C)C)[C@@H]3C[C@]12O.CC1=C(C)C=C2C(=C1)/N=C1/C(=O)[N-]C(=O)N=C1N2C[C@H](O)[C@H](O)[C@H](O)COP(=O)([O-])[O-].CC1=C(C)C=C2C(=C1)/N=C1/C(=O)[N-]C(=O)N=C1N2C[C@H](O)[C@H](O)[C@H](O)COP(=O)([O-])[O-].CC1=C(C)C=C2C(=C1)/N=C1/C(=O)[N-]C(=O)N=C1N2C[C@H](O)[C@H](O)[C@H](O)COP(=O)([O-])[O-].[H]O[H].[H]O[H].[H]O[H].[H]O[H].[H+].[H+].[H+].[H+]
Status: approved, chemically balanced.

Enzymes curated in Swiss-Prot (1 proteins, 1 organisms):
- Aspergillus fischeri (strain ATCC 1020 / DSM 3700 / CBS 544.65 / FGSC A1164 / JCM 1740 / NRRL 181 / WB 181) (Neosartorya fischeri): NfP450, Sesterfisheric acid synthase (A1DN29; physiological direction left-to-right; experimental; PMID:26332841)

Literature: PMID:26332841

These participants make up RHEA:78407: sesterfisherol + 3 reduced [NADPH--hemoprotein reductase] + 3 O2 = sesterfisherate + 3 oxidized [NADPH--hemoprotein reductase] + 4 H2O + 4 H(+)
